Reactions of EC class 3.4.17 outside named pathways (BKMS-react)

- Sulfolobus solfataricus carboxypeptidase (EC 3.4.17.B1): hippurate + H2O = benzoate + glycine
   note: natural substrates
   ids: KEGG R01424; MetaCyc HIPPURATE-HYDROLASE-RXN; BRENDA BR19245
- carboxypeptidase A2 (EC 3.4.17.15); angiotensin-converting enzyme 2 (EC 3.4.17.23): angiotensin II + H2O = angiotensin-(1-7) + L-phenylalanine
   note: natural substrates, peptide
   ids: MetaCyc RXN-11112; SABIO-RK 13097; BRENDA BR48643
- glutamate carboxypeptidase (EC 3.4.17.11): glycyl-L-glutamic acid + H2O = glycine + L-glutamate
   note: This reaction is needed because automated instantiation of this case fails for the generic version |FRAME: 3.4.13.18-RXN|.; natural substrates
   ids: MetaCyc RXN0-6984; BRENDA BS140338
- glutamate carboxypeptidase (EC 3.4.17.11); Glutamate carboxypeptidase II (EC 3.4.17.21): alpha-L-glutamyl-L-glutamic acid + H2O = L-Glu + L-Glu
   note: natural substrates
   ids: MetaCyc 3.4.13.7-RXN; BRENDA BS361744
- tubulinyl-Tyr carboxypeptidase (EC 3.4.17.17): tyrosinated tubulin + H2O = tubulin + Tyr
   note: natural substrates
   ids: MetaCyc 3.4.17.17-RXN; BRENDA BS361776
- Zinc D-Ala-D-Ala carboxypeptidase (EC 3.4.17.14); muramoylpentapeptide carboxypeptidase (EC 3.4.17.8): Nalpha,Nepsilon-diacetyl-Lys-D-Ala-D-Ala + H2O = Nalpha,Nepsilon-diacetyl-Lys-D-Ala + D-Ala
   note: natural substrates
   ids: MetaCyc RXN-19249; SABIO-RK 10339,9639; BRENDA BS365000
- Sulfolobus solfataricus carboxypeptidase (EC 3.4.17.B1): protein + H2O = peptides
   note: natural substrates, generic, protein
   ids: MetaCyc 3.4.21.10-RXN,3.4.21.100-RXN,3.4.21.102-RXN,3.4.21.106-RXN,3.4.21.107-RXN,3.4.21.108-RXN,3.4.21.112-RXN,3.4.21.117-RXN,3.4.21.118-RXN,3.4.21.12-RXN,3.4.21.19-RXN,3.4.21.20-RXN,3.4.21.25-RXN,3.4.21.26-RXN,3.4.21.34-RXN,3.4.21.35-RXN,3.4.21.36-RXN,3.4.21.37-RXN,3.4.21.39-RXN,3.4.21.48-RXN,3.4.21.49-RXN,3.4.21.50-RXN,3.4.21.57-RXN,3.4.21.59-RXN,3.4.21.61-RXN,3.4.21.62-RXN,3.4.21.63-RXN,3.4.21.64-RXN,3.4.21.65-RXN,3.4.21.66-RXN,3.4.21.67-RXN,3.4.21.70-RXN,3.4.21.71-RXN,3.4.21.76-RXN,3.4.21.78-RXN,3.4.21.79-RXN,3.4.21.80-RXN,3.4.21.81-RXN,3.4.21.82-RXN,3.4.21.87-RXN,3.4.21.90-RXN,3.4.21.91-RXN,3.4.21.93-RXN,3.4.21.94-RXN,3.4.21.96-RXN,3.4.21.97-RXN,3.4.21.99-RXN,3.4.22.1-RXN,3.4.22.10-RXN,3.4.22.15-RXN,3.4.22.16-RXN,3.4.22.17-RXN,3.4.22.2-RXN,3.4.22.27-RXN,3.4.22.3-RXN,3.4.22.30-RXN,3.4.22.31-RXN,3.4.22.32-RXN,3.4.22.33-RXN,3.4.22.34-RXN,3.4.22.35-RXN,3.4.22.37-RXN,3.4.22.38-RXN,3.4.22.39-RXN,3.4.22.41-RXN,3.4.22.42-RXN,3.4.22.43-RXN,3.4.22.44-RXN,3.4.22.46-RXN,3.4.22.50-RXN,3.4.22.51-RXN,3.4.22.6-RXN,3.4.22.67-RXN,3.4.22.7-RXN,3.4.22.8-RXN,3.4.23.1-RXN,3.4.23.12-RXN,3.4.23.16-RXN,3.4.23.18-RXN,3.4.23.19-RXN,3.4.23.2-RXN,3.4.23.20-RXN,3.4.23.21-RXN,3.4.23.22-RXN,3.4.23.23-RXN,3.4.23.24-RXN,3.4.23.25-RXN,3.4.23.26-RXN,3.4.23.27-RXN,3.4.23.28-RXN,3.4.23.29-RXN,3.4.23.3-RXN,3.4.23.30-RXN,3.4.23.31-RXN,3.4.23.32-RXN,3.4.23.34-RXN,3.4.23.40-RXN,3.4.23.41-RXN,3.4.23.42-RXN,3.4.23.44-RXN,3.4.23.5-RXN,3.4.24.1-RXN,3.4.24.11-RXN,3.4.24.12-RXN,3.4.24.15-RXN,3.4.24.17-RXN,3.4.24.18-RXN,3.4.24.20-RXN,3.4.24.21-RXN,3.4.24.22-RXN,3.4.24.23-RXN,3.4.24.24-RXN,3.4.24.25-RXN,3.4.24.27-RXN,3.4.24.28-RXN,3.4.24.29-RXN,3.4.24.30-RXN,3.4.24.31-RXN,3.4.24.33-RXN,3.4.24.34-RXN,3.4.24.35-RXN,3.4.24.36-RXN,3.4.24.37-RXN,3.4.24.38-RXN,3.4.24.39-RXN,3.4.24.40-RXN,3.4.24.41-RXN,3.4.24.42-RXN,3.4.24.43-RXN,3.4.24.44-RXN,3.4.24.45-RXN,3.4.24.46-RXN,3.4.24.47-RXN,3.4.24.48-RXN,3.4.24.49-RXN,3.4.24.50-RXN,3.4.24.51-RXN,3.4.24.52-RXN,3.4.24.53-RXN,3.4.24.54-RXN,3.4.24.55-RXN,3.4.24.6-RXN,3.4.24.60-RXN,3.4.24.61-RXN,3.4.24.62-RXN,3.4.24.63-RXN,3.4.24.65-RXN,3.4.24.66-RXN,3.4.24.67-RXN,3.4.24.69-RXN,3.4.24.72-RXN,3.4.24.73-RXN,3.4.24.74-RXN,3.4.24.76-RXN,3.4.24.77-RXN,3.4.24.83-RXN,3.4.25.1-RXN,RXN-11694,RXN-11699,RXN-12014,RXN-12015,RXN-12018,RXN0-3182,RXN0-3221,RXN0-5103,RXN0-5195; BRENDA BS365037
- muramoylpentapeptide carboxypeptidase (EC 3.4.17.8): UDP-N-acetylmuramoyl-L-alanyl-D-glutamyl-mesodiaminopimelyl-D-alanyl-D-alanine + H2O = UDP-N-acetylmuramoyl-L-alanyl-D-glutamyl-mesodiaminopimelyl-D-alanine + D-alanine
   note: natural substrates
   ids: KEGG R08850; MetaCyc 3.4.17.8-RXN; BRENDA BS36671
- carboxypeptidase A (EC 3.4.17.1); angiotensin-converting enzyme 2 (EC 3.4.17.23): angiotensin I + H2O = Asp-Arg-Val-Tyr-Ile-His-Pro-Phe-His + Leu
   note: natural substrates
   ids: MetaCyc RXN-23198; SABIO-RK 13312; BRENDA BS36689
- alanine carboxypeptidase (EC 3.4.17.6): Met-Ala + H2O = Met + Ala
   note: This reaction is needed because automated instantiation of this case fails for the generic version |FRAME: 3.4.13.18-RXN|.; natural substrates, generic
   ids: MetaCyc RXN0-6985; BRENDA BS37028
- tubulin-glutamate carboxypeptidase (EC 3.4.17.24): DELTA2-tubulin + H2O = DELTA3-tubulin + L-glutamate
   note: natural substrates
   ids: MetaCyc RXN-20874; BRENDA BS431787
- Glutamate carboxypeptidase II (EC 3.4.17.21): N-acetyl-Asp-Glu + H2O = N-acetyl-Asp + Glu
   note: natural substrates
   ids: BRENDA BS371051
- glutamate carboxypeptidase (EC 3.4.17.11): methotrexate + H2O = 4-amino-4-deoxy-N10-methylpteroic acid + L-glutamate
   note: natural substrates
   ids: SABIO-RK 12930; BRENDA BS361738
- Glutamate carboxypeptidase II (EC 3.4.17.21): N-Acetylaspartylglutamylglutamate + H2O <=> N-Acetylaspartylglutamate + L-Glutamate
   note: natural substrates
   ids: 
- glutamate carboxypeptidase (EC 3.4.17.11): folate + H2O = pteroate + D-or-L-glutamate
   note: natural substrates
   ids: MetaCyc 3.4.17.11-RXN
- carboxypeptidase E (EC 3.4.17.10); carboxypeptidase M (EC 3.4.17.12); carboxypeptidase B (EC 3.4.17.2); Carboxypeptidase U (EC 3.4.17.20); metallocarboxypeptidase D (EC 3.4.17.22): [peptide]-with a C-terminal L-arginine + H2O = peptide + L-arginine
   note: natural substrates, generic, protein
   ids: MetaCyc 3.4.17.12-RXN
- Muramoyltetrapeptide carboxypeptidase (EC 3.4.17.13): N-acetyl-D-glucosaminyl-N-acetylmuramoyl-L-alanyl-D-glutamyl-6-carboxy-L-lysyl-D-alanine + H2O = N-acetyl-D-glucosaminyl-N-acetylmuramoyl-L-alanyl-D-glutamyl-6-carboxy-L-lysine + D-alanine
   note: This enzyme catalyzes hydrolysis of the bond: N-acetyl-D-glucosaminyl-N-acetylmuramoyl-L-Ala-D-glutamyl-6-carboxy-L-lysyl-|-D-alanine.  Variants are known from various microorganisms. Involved in peptidoglycan synthesis, catalysing both decarboxylation and transpeptidation. Stimulated by divalent cations such as Mg2+ and Ca2+, but not by Zn2+. Inhibited by thiol-blocking reagents, but unaffected by penicillin; natural substrates
   ids: MetaCyc 3.4.17.13-RXN
- carboxypeptidase A2 (EC 3.4.17.15): carboxypeptidase A2 substrate + H2O = peptide + aromatic amino acid
   note: natural substrates, generic, protein
   ids: MetaCyc 3.4.17.15-RXN
- membrane Pro-Xaa carboxypeptidase (EC 3.4.17.16): membrane Pro-Xaa carboxypeptidase substrate + H2O = peptide with a C-terminal L-proline + proteinogenic amino acid
   note: natural substrates, generic, protein
   ids: MetaCyc 3.4.17.16-RXN
- carboxypeptidase T (EC 3.4.17.18): carboxypeptidase T substrate + H2O = peptide + proteinogenic amino acid
   note: natural substrates, generic, protein
   ids: MetaCyc 3.4.17.18-RXN
- Carboxypeptidase Taq (EC 3.4.17.19): carboxypeptidase Taq substrate + H2O = proteinogenic amino acid + peptide
   note: natural substrates, generic, protein
   ids: MetaCyc 3.4.17.19-RXN
- Glutamate carboxypeptidase II (EC 3.4.17.21): [protein] with C-terminal alpha-L-glutamate + H2O = peptide + L-glutamate
   note: natural substrates, generic, protein
   ids: MetaCyc 3.4.17.21-RXN
- alanine carboxypeptidase (EC 3.4.17.6): [peptide] with a C-terminal L-alanine + H2O = peptide + L-alanine
   note: natural substrates, generic, protein
   ids: MetaCyc ALANINE-CARBOXYPEPTIDASE-RXN
- carboxypeptidase A (EC 3.4.17.1): carboxypeptidase A substrate + H2O = L-amino acid + peptide
   note: natural substrates, generic, protein
   ids: MetaCyc CARBOXYPEPTIDASE-A-RXN
- Gly-Xaa carboxypeptidase (EC 3.4.17.4): peptide with a penultimate glycine + H2O = peptide with a C-terminal glycine + amino acid
   note: natural substrates, generic, protein
   ids: MetaCyc GLY-X-CARBOXYPEPTIDASE-RXN
- lysine carboxypeptidase (EC 3.4.17.3): protein with a basic C-terminal amino-acid + H2O = peptide + basic amino acid
   note: natural substrates, generic, protein
   ids: MetaCyc LYSINEARGININE-CARBOXYPEPTIDASE-RXN
- Zinc D-Ala-D-Ala carboxypeptidase (EC 3.4.17.14): beta-D-GlcNAc-(1rarr4)-N-acetyl-1,6-anhydromuramoyl-pentapeptide + H2O = GlcNAc-1,6-anhydro-MurNAc-tetrapeptide + D-alanine
   note: natural substrates, generic
   ids: MetaCyc RXN-15275
- glutathione-S-conjugate glycine hydrolase (EC 3.4.17.25): (glutathion-S-yl)-bimane + H2O = (gamma-glutamylcysteine-S-yl)-bimane + glycine
   note: natural substrates
   ids: MetaCyc RXN-19570
- glutathione-S-conjugate glycine hydrolase (EC 3.4.17.25): S-benzyl-glutatione + H2O = S-benzyl-gamma-glutamylcysteine + glycine
   note: natural substrates
   ids: MetaCyc RXN-19571
- glutathione-S-conjugate glycine hydrolase (EC 3.4.17.25): glutathione + H2O = gamma-L-glutamyl-L-cysteine + glycine
   note: natural substrates
   ids: MetaCyc RXN-19585
- carboxypeptidase E (EC 3.4.17.10); carboxypeptidase M (EC 3.4.17.12); carboxypeptidase B (EC 3.4.17.2); Carboxypeptidase U (EC 3.4.17.20); metallocarboxypeptidase D (EC 3.4.17.22): [peptide] with a C-terminal L-lysine + H2O = peptide + L-lysine
   note: natural substrates, generic, protein
   ids: MetaCyc RXN-19940
- tubulin-glutamate carboxypeptidase (EC 3.4.17.24): tubulin + H2O = Delta2-tubulin + L-glutamate
   note: natural substrates
   ids: MetaCyc RXN-20873
- carboxypeptidase M (EC 3.4.17.12): epidermal growth factor + H2O = dea-Arg53-epidermal growth factor + arginine
   note: natural substrates, protein
   ids: BRENDA BS383139
- tubulinyl-Tyr carboxypeptidase (EC 3.4.17.17): alpha-tubulin + H2O = detyrosinated tubulin + Tyr
   note: natural substrates
   ids: BRENDA BS370601
- Muramoyltetrapeptide carboxypeptidase (EC 3.4.17.13): N-acetyl-D-glucosaminyl-N-acetylmuramoyl-L-Ala-D-glutamyl-6-carboxy-L-Lys-D-Ala + H2O = N-acetyl-D-glucosaminyl-N-acetylmuramoyl-L-Ala-D-glutamyl-6-carboxy-L-Lys + D-Ala
   note: natural substrates
   ids: BRENDA BS448792
- Carboxypeptidase U (EC 3.4.17.20): fibrin + H2O = fibrin + Lys
   note: natural substrates
   ids: BRENDA BS383158
- glutamate carboxypeptidase (EC 3.4.17.11): (4-[bis(2-bromoethyl)amino]-3,5-difluorobenzoyl)-L-glutamic acid + H2O = 4-[bis(2-bromoethyl)amino]-3,5-difluorobenzoic acid + L-glutamate
   note: natural substrates
   ids: BRENDA BS382996
- glutamate carboxypeptidase (EC 3.4.17.11): (4-[bis(2-iodoethyl)amino]-3,5-difluorobenzoyl)-L-glutamic acid + H2O = 4-[bis(2-iodoethyl)amino]-3,5-difluorobenzoic acid + L-glutamate
   note: natural substrates
   ids: BRENDA BS382997
- glutamate carboxypeptidase (EC 3.4.17.11): 7-hydroxy-methotrexate + H2O = 7-hydroxy-4-amino-4-deoxy-N10-methylpteroic acid + L-glutamate
   note: natural substrates
   ids: BRENDA BS383043
- Muramoyltetrapeptide carboxypeptidase (EC 3.4.17.13): L-Ala-gamma-D-Glu-meso-diaminopimelyl-D-Ala + H2O = L-Ala-gamma-D-Glu-meso-diaminopimelyl + D-Ala
   note: natural substrates
   ids: BRENDA BS394015
- Carboxypeptidase U (EC 3.4.17.20): Lys-plasminogen + H2O = Lys + plasmin
   note: natural substrates
   ids: BRENDA BS383235
- Carboxypeptidase U (EC 3.4.17.20): Glu-plasminogen + H2O = Glu + plasmin
   note: natural substrates
   ids: BRENDA BS383171
- carboxypeptidase M (EC 3.4.17.12): EGF + H2O = des-Arg53-EGF + arginine
   note: natural substrates
   ids: BRENDA BS393972
- carboxypeptidase E (EC 3.4.17.10): pro-islet amyloid polypeptide + H2O = islet amyloid polypeptide + pro-islet amyloid polypeptide propeptide
   note: natural substrates, generic, protein
   ids: BRENDA BS383315
- angiotensin-converting enzyme 2 (EC 3.4.17.23): YGGFLRRIRPKLK + H2O = YGGFLRRIRPKL + L-Lys
   note: natural substrates
   ids: BRENDA BS460254
- Carboxypeptidase U (EC 3.4.17.20); lysine carboxypeptidase (EC 3.4.17.3): His-Lys-Asp-Met-Gln-Leu-Gly-Arg + H2O = His-Lys-Asp-Met-Gln-Leu-Gly + Arg
   note: natural substrates
   ids: BRENDA BS365033
- glutamate carboxypeptidase (EC 3.4.17.11): 4-([bis(2-iodoethyl)amino]-phenyl)oxycarbonyl-L-glutamic acid + H2O = 4-[bis(2-iodoethyl)amino]-phenylcarbonate + L-glutamate
   note: natural substrates
   ids: BRENDA BS390145
- glutamate carboxypeptidase (EC 3.4.17.11): (2S,2'S)-2,2'-(pentane-1,5-diylbis[oxy[(11S,11aS)-11-hydroxy-7-methoxy-5-oxo-2,3,11,11a-tetrahydro-1H-pyrrolo[2,1-c][1,4]benzodiazepine-8,10(5H)-diyl]carbonyloxymethanediylbenzene-4,1-diyloxycarbonylimino])dipentanedioic acid + 2 H2O = 3-hydroxybenzyl 4-hydroxybenzyl (11S,11aS,11'S,11a'S)-8,8'-[pentane-1,5-diylbis(oxy)]bis(11-hydroxy-7-methoxy-5-oxo-2,3,11,11a-tetrahydro-1H-pyrrolo[2,1-c][1,4]benzodiazepine-10(5H)-carboxylate) + 2 N-carboxy-L-glutamate
   note: natural substrates
   ids: BRENDA BS382995
- glutamate carboxypeptidase (EC 3.4.17.11): (6R,S)-leucovorin + H2O = N-(6R,S)-5-formyl-5,6,7,8-tetrahydropteroic acid + L-glutamate
   note: natural substrates
   ids: BRENDA BS382999
- glutamate carboxypeptidase (EC 3.4.17.11): diethylstilbestrol-glutamate + H2O = diethylstilbestrol + L-glutamate
   note: natural substrates
   ids: BRENDA BS390204
- carboxypeptidase A (EC 3.4.17.1): methotrexate-phenylalanine + H2O = methotrexate + phenylalanine
   note: natural substrates
   ids: BRENDA BS383242
- angiotensin-converting enzyme 2 (EC 3.4.17.23): QRPRLSHKGPMPF + H2O = QRPRLSHKGPMP + L-Phe
   note: natural substrates
   ids: BRENDA BS460236